MNXR197673: reaction in the MetaNetX namespace

Reaction: Albireodelphin (MNXM1368867) + (E)-caffeoyl-CoA (MNXM1369521) = Gentiodelphin (MNXM1371968) + CoA (MNXM727276)
Mass and charge balanced.
Compounds:
- Albireodelphin (MNXM1368867; chebi:80469), C42H47O25, charge 1, SMILES O=C(/C=C/C1=CC(O)=C(O)C=C1)OC[C@H]1O[C@@H](OC2=C3C=C(O[C@@H]4O[C@H](CO)[C@@H](O)[C@H](O)[C@H]4O)C(C4=CC(O)=C(O)C(O[C@@H]5O[C@H](CO)[C@@H](O)[C@H](O)[C@H]5O)=C4)=[O+]C3=CC(O)=C2)[C@H](O)[C@@H](O)[C@@H]1O
- (E)-caffeoyl-CoA (MNXM1369521; chebi:87136), C30H38N7O19P3S, charge -4, SMILES CC(C)(COP(=O)([O-])OP(=O)([O-])OC[C@H]1O[C@@H](N2C=NC3=C2N=CN=C3N)[C@H](O)[C@@H]1OP(=O)([O-])[O-])[C@@H](O)C(=O)NCCC(=O)NCCSC(=O)/C=C/C1=CC=C(O)C(O)=C1
- Gentiodelphin (MNXM1371968; chebi:5319), C51H53O28, charge 1, SMILES O=C(/C=C/C1=CC(O)=C(O)C=C1)OC[C@H]1O[C@@H](OC2=C(O)C(O)=CC(C3=[O+]C4=CC(O)=CC(O[C@@H]5O[C@H](COC(=O)/C=C/C6=CC(O)=C(O)C=C6)[C@@H](O)[C@H](O)[C@H]5O)=C4C=C3O[C@@H]3O[C@H](CO)[C@@H](O)[C@H](O)[C@H]3O)=C2)[C@H](O)[C@@H](O)[C@@H]1O
- CoA (MNXM727276; chebi:57287), C21H32N7O16P3S, charge -4, SMILES CC(C)(COP(=O)([O-])OP(=O)([O-])OC[C@H]1O[C@@H](N2C=NC3=C2N=CN=C3N)[C@H](O)[C@@H]1OP(=O)([O-])[O-])[C@@H](O)C(=O)NCCC(=O)NCCS
EC numbers: 2.3.1

The same reaction in each source database:
- MetaCyc RXN-8235: delphinidin 3-O-glucosyl-5-O-(caffeoylglucoside-3'-O-glucoside) + (E)-caffeoyl-CoA => gentiodelphin + coenzyme A
